MNXR169030: reaction in the MetaNetX namespace

Reaction: reduced [NADPH--hemoprotein reductase] (MNXM1090405) + estrone (MNXM734122) + O2 (MNXM735438) = oxidized [NADPH--hemoprotein reductase] (MNXM1090406) + 4-hydroxyestrone (MNXM735073) + H2O (WATER)
Not balanced or not checked.
Compounds:
- reduced [NADPH--hemoprotein reductase] (MNXM1090405; rheaG:11964)
- estrone (MNXM734122; chebi:17263), C18H22O2, charge 0, SMILES C[C@]12CC[C@@H]3C4=C(C=C(O)C=C4)CC[C@H]3[C@@H]1CCC2=O
- O2 (MNXM735438; chebi:15379), O2, charge 0, SMILES O=O
- oxidized [NADPH--hemoprotein reductase] (MNXM1090406; rheaG:11965)
- 4-hydroxyestrone (MNXM735073; chebi:87602), C18H22O3, charge 0, SMILES C[C@]12CC[C@@H]3C4=C(CC[C@H]3[C@@H]1CCC2=O)C(O)=C(O)C=C4
- H2O (WATER; mnx:WATER), H2O, charge 0, SMILES [H]O[H]

The same reaction in each source database:
- Rhea 47292: estrone + reduced [NADPH--hemoprotein reductase] + O2 = 4-hydroxyestrone + oxidized [NADPH--hemoprotein reductase] + H2O + H(+)
